Possible Homo sapiens genes, matched automatically to the figure's text: AIP, AHR, IRF3

Caption: Innate immune cells in the lamina propria, such as macrophages (MΦ) and Dendritic cells (DCs), can continuously sample gut luminal contents, for example, indigo and polysaccharides, by extending the phagocytic processes directly into the gut lumen and also by receiving materials transcytosed out of the lumen by Microfold cells (M cells). This capacity presumably evolved to monitor the gut microbiome and allows the immune system to monitor and respond to molecules that cannot cross the gut wall. Upon activation by xenobiotics and gut microbes, macrophages and DCs upregulate cytokines and chemokines either directly via NFκB or IRF3 signaling pathway, or indirectly by activating other immune cell types in the lamina propria, such as group three innate lymphoid cells (ILC3), T helper 17 (TH17) cells and regulatory T (Treg) cells. The intestinal epithelial cells (IEC) also perform key innate immune functions with their expressions of distinct TLRs and AHR.
Paper: Immunomodulatory drug discovery from herbal medicines: Insights from organ-specific activity and xenobiotic defenses. Jue Shi, et al. eLife. 2021;10:e73673. PMC8592567, F2
Pathway figure: Candidate signaling cascades that mediate the action of Indigo and polysaccharides via the gut
